hp26695 (BioModels MODEL2404260001): Cysteine and methionine metabolism
Organism: an unnamed organism
22 reactions and 12 genes.
The model assigns no subsystems; reactions are grouped by the KEGG pathway of their KEGG reaction, so a group may be only a fragment of its pathway.

- L-Aspartate + ATP C10H12N5O13P3 => 4-Phospho-L-aspartate + ADP C10H12N5O10P2 in the cytosol. Aspartate kinase (EC 2.7.2.4), encoded by lysC. KEGG R00480.
- L-Aspartate 4-semialdehyde + Nicotinamide adenine dinucleotide phosphate + Phosphate <=> 4-Phospho-L-aspartate + H+ + Nicotinamide adenine dinucleotide phosphate - reduced in the cytosol. Aspartate-semialdehyde dehydrogenase (EC 1.2.1.11), encoded by asd. KEGG R02291.
- ATP C10H12N5O13P3 + H2O + L-Methionine => S-Adenosyl-L-methionine + Phosphate + Diphosphate + H+ in the cytosol. Methionine adenosyltransferase (EC 2.5.1.6), encoded by metK. KEGG R00177.
- S-Adenosyl-L-methionine + H+ => S-Adenosylmethioninamine + CO2 in the cytosol. Adenosylmethionine decarboxylase (EC 4.1.1.50), no gene assigned. KEGG R00178.
- S-Adenosylmethioninamine + Putrescine => 5-Methylthioadenosine + H+ + Spermidine in the cytosol. Spermidine synthase (EC 2.5.1.16), encoded by speE. KEGG R01920.
- 5-Methylthioadenosine + H2O => 5-Methylthio-D-ribose + Adenine in the cytosol. Methylthioadenosine nucleosidase (EC 3.2.2.16, 3.2.2.9), encoded by mtnN. KEGG R01401.
- 5-Methylthio-D-ribose + ATP C10H12N5O13P3 => 5-Methylthio-5-deoxy-D-ribose 1-phosphate + ADP C10H12N5O10P2 in the cytosol. 5-methylthioribose kinase (EC 2.7.1.100), no gene assigned. KEGG R04143.
- 5-Methylthio-5-deoxy-D-ribose 1-phosphate <=> 5-Methylthio-5-deoxy-D-ribulose 1-phosphate + H+ in the cytosol. 5-methylthioribose-1-phosphate isomerase (EC 5.3.1.23), no gene assigned. KEGG R04420.
- 5-Methylthio-5-deoxy-D-ribulose 1-phosphate <=> 2,3-diketo-5-methylthio-1-phosphopentane + H2O in the cytosol. 5-Methylthio-5-deoxy-D-ribulose 1-phosphate dehydratase (EC 4.2.1.109), no gene assigned. KEGG R07392.
- S-Adenosylmethioninamine + Spermidine => Spermine + 5-Methylthioadenosine + H+ in the cytosol. Spermine synthase (EC 2.5.1.16, 2.5.1.22), encoded by speE. KEGG R02869.
- DNA cytosine + S-Adenosyl-L-methionine <=> DNA 5-methylcytosine + S-Adenosyl-L-homocysteine in the cytosol. DNA (cytosine-5-)-methyltransferase (EC 2.1.1.37), encoded by HP0483 or HP1121. KEGG R04858, R00380.
- S-Adenosyl-L-homocysteine + H2O => S-Ribosyl-L-homocysteine + Adenine in the cytosol. S-adenosylhomocysteine nucleosidase (EC 3.2.2.9), encoded by mtnN. KEGG R00194.
- L-Homoserine + Nicotinamide adenine dinucleotide phosphate <=> L-Aspartate 4-semialdehyde + H+ + Nicotinamide adenine dinucleotide phosphate - reduced in the cytosol. Homoserine dehydrogenase (NADPH) (EC 1.1.1.3), encoded by hom. KEGG R01775.
- Hydrogen sulfide + O-Succinyl-L-homoserine <=> L-Homocysteine + Succinate in the cytosol. O-succinylhomoserine lyase (H2S) (EC 2.5.1.-, 2.5.1.48), encoded by metB. KEGG R01288.
- H2O + O-Succinyl-L-homoserine <=> 2-Oxobutanoate + H+ + Ammonium + Succinate in the cytosol. O succinylhomoserine lyase  elimination   reversible (EC 2.5.1.48, 4.3.1.-), encoded by metB. KEGG R00999.
- Acetyl-CoA + L-Serine <=> O-Acetyl-L-serine + Coenzyme A in the cytosol. Serine O-acetyltransferase (EC 2.3.1.30), encoded by cysE. KEGG R00586.
- O-Acetyl-L-serine + Hydrogen sulfide => Acetate + L-Cysteine in the cytosol. Cysteine synthase (EC 2.5.1.47, 2.5.1.65), encoded by cysM. KEGG R00897.
- O Acetyl L homoserine + L-Cysteine <=> L-Cystathionine + Acetate + H+ in the cytosol. Metb1 (rev) (EC 2.5.1.48), encoded by metB. KEGG R03217.
- O-Succinyl-L-homoserine + L-Cysteine => L-Cystathionine + H+ + Succinate in the cytosol. O-succinylhomoserine lyase (L-cysteine) (EC 2.5.1.48, 4.2.99.9), encoded by metB. KEGG R03260.
- L-Cysteate + 2-Oxoglutarate <=> 3-Sulfopyruvate + L-Glutamate in the cytosol. L-Cysteate:2-oxoglutarate aminotransferase (EC 2.6.1.1), encoded by HP0672. KEGG R02433.
- Acetyl-CoA + L-Homoserine <=> O Acetyl L homoserine + Coenzyme A in the cytosol. Homoserine O trans acetylase (EC 2.3.1.31), no gene assigned. KEGG R01776.
- O Acetyl L homoserine + Hydrogen sulfide => L-Homocysteine + Acetate in the cytosol. O acetylhomoserine  thiol  lyase (EC 2.5.1.49, 4.2.99.10), encoded by metB. KEGG R01287.

Genes: cysM, mtnN, metB, asd, lysC, metK, hom, speE, cysE, HP0672, HP0483, HP1121